Organism: Rattus norvegicus
Source: PhosphoSitePlus regulatory sites

Modified sites with a known effect (2):
- K3 acetylation: _____MGkGDPKKPR | function: intracellular localization; phosphorylation | note: acetylated residues inhibit it's phosphorylation; induces phosphorylation at S181; inhibits phosphorylation | PMID 19166815; 21257610; 22740141
- K82 acetylation: MKTYIPPkGETKKKF | function: phosphorylation | other binding: DNA (induced) | note: acetylated residues inhibit it's phosphorylation | PMID 19166815; 21647302

Protein: Hmgb1 (high mobility group box 1)
Protein type: DNA repair, damage; Nuclear receptor co-regulator
UniProt: P63159
